Organism: Homo sapiens

Complexes listed under this subunit:
- [this subunit] x2, LTN1 x3 [PDB; PDB:3j92]

Subunit: NEMF